# Betalamic acid
KEGG compound C08538

Properties:
  Formula: C9H9NO5
  Exact mass: 211.0481
  Mol weight: 211.17

Reactions:
  cyclo-Dopa-glucuronylglucoside + Betalamic acid <=> Amaranthin + H2O (R08818)
  cyclo-Dopa 5-O-glucoside + Betalamic acid <=> Betanin + H2O (R08820)
  2-Carboxy-2,3-dihydro-5,6-dihydroxyindole + Betalamic acid <=> Betanidin + H2O (R08821)
  L-Tyrosine + Betalamic acid <=> Portulacaxanthin II + H2O (R08825)
  3,4-Dihydroxy-L-phenylalanine + Betalamic acid <=> Dopaxanthin + H2O (R08827)
  3-Methoxytyramine + Betalamic acid <=> 3-Methoxytyramine-betaxanthin + H2O (R08831)
  2-Descarboxy-cyclo-dopa + Betalamic acid <=> 2-Descarboxy-betanidin + H2O (R08834)
  Dopamine + Betalamic acid <=> Miraxanthin-V + H2O (R08835)
  4,5-seco-Dopa <=> Betalamic acid + H2O (R08837)

Pathways:
  Betalain biosynthesis (map00965)
  Metabolic pathways (map01100)
  Biosynthesis of secondary metabolites (map01110)

Modules:
  Betacyanin biosynthesis, L-tyrosine => amaranthin (M00961)

Classification:
  Phytochemical compounds > Amino acid related compounds > Betalains > Others

Cross-references:
  CAS: 18766-66-0
  PubChem: 10731
  ChEBI: 27483
  KNApSAcK: C00001582
  J-GLOBAL: J373.303C
